KDR-MAPK1-MAPK3-PRKCA-S1PR2 complex
Homo sapiens, CORUM

S1P receptors form complexes with VEGFR-2 and the S1P2/VEGFR-2 complex associates with protein kinase C (PKC)-alpha and ERK1/2.

Synonyms: VEGFR2-S1PR2-ERK1/2-PKC-alpha complex; KDR-S1P2-ERK1/2-PKC-alpha complex
Functions: G protein-coupled receptor signaling pathway; cell migration; cellular response to vascular endothelial growth factor stimulus; vascular endothelial growth factor receptor signaling pathway; ERK1 and ERK2 cascade
Cell line: ML-1 thyroid follicular cancer cells
Purification: coimmunoprecipitation
Reference: PMID 20501673

Subunits (5):
- PRKCA (protein kinase C alpha): Protein kinase C alpha type
- KDR (kinase insert domain receptor): Vascular endothelial growth factor receptor 2
- MAPK3 (mitogen-activated protein kinase 3): Mitogen-activated protein kinase 3
- S1PR2 (sphingosine-1-phosphate receptor 2): Sphingosine 1-phosphate receptor 2
- MAPK1 (mitogen-activated protein kinase 1): Mitogen-activated protein kinase 1
